6-acetamido-1,2-dithiolo[4,3-b]pyrrol-5(4H)-one (cpd31648) in ModelSEED biochemistry

formula C7H6N2O2S2, charge 0, mass 214.257; SMILES CC(=O)Nc1c2sscc-2[nH]c1=O; InChIKey HBUNPJGMNVQSBX-UHFFFAOYSA-N

Synonyms: holomycin

MetaCyc CPD-17940

Formed in:
- Acetyl-CoA + 6-amino-4H-[1,2]dithiolo[4,3-b]pyrrol-5-one => CoA + 6-acetamido-1,2-dithiolo[4,3-b]pyrrol-5(4H)-one (rxn45659)
- O2 + H+ + dithioholomycin => H2O2 + 6-acetamido-1,2-dithiolo[4,3-b]pyrrol-5(4H)-one (rxn46326, EC 1.8.3.M1)